Level of organisation: Cellular
Cell type: dendritic cell
Organ: immune system
Upstream events: Stimulation, TLR7/8
Downstream events: Th17 cell migration and inflammation induction

Name: Increase, IL-23 from matured dendritic cells
Key event 1707, AOP-Wiki

Part of:
- Stimulation of TLR7/8 in dendric cells leading to Psoriatic skin disease (AOP 313, as key event)

How it works:
Increased IL-23 synthesis from TNF-α and inducible nitric oxide synthase (iNOS)-producing DCs (Tip-DCs) is a result of maturation from monocyte-derived dendritic cells (mo-DC) to Tip-DC which is HLA-DR+CD40+CD86+DC-Lamp+ and CD83+ (Farkas and Kemény. 2011, Wilsmann-Theis et al. 2013).
Tip-DCs are abundant in inflamed tissue such as skin in patients of chronic inflammatory skin disease, and not present in the steady-state or normal skin tissue. These cells are derived from monocyte infiltrated during inflammation and contribute to innate immune response to pathogens including bacteria and parasites (Guilliams et al. 2014).
Increased production of cytokines including IL-12/IL-23p40 in Tip-DC stimulated with R848, an agonist of Toll-like receptor (TLR) 7/8 was reported (Hänsel et al. 2011). In addition, maturation-dependent cytokine production including IL-23 from 6 hours in-vitro matured Tip-DC were observed when stimulated with CD40L and TLR ligands, such as LPS, PGN, Pam3Cys and R848 (Hänsel et al. 2011).
IL-23 is a heterodimer, sharing a p40 subunit with IL-12 but having a distinct p19 subunit. IL-23 binds to IL-12Rβ1 but not IL-12Rβ2. The receptor for this cytokine is heterodimeric and uses a novel second subunit, IL-23R, which is a member of the hematopoietin receptor family (Lee et al. 2004).

How it is measured or detected:
Measurement of IL23 protein
IL-23 in cell-free supernatants collected after R848 stimulation to moDCs is detected by ELISA (Schwarz et al. 2013).
Measurement of IL23 RNA levels
Expression of IL-23 mRNA in R848-stimulated moDCs is measured by qRT-PCR (Schwarz et al. 2013).

Taxonomic applicability:
Tip-DCs are also observed in mice. Murine Tip-DCs are defined as splenic CD11c+, CD11b+, MHC-II+, CD40+, and CD86+ cells producing iNOS and TNF. CD11b expression is observed in murine Tip-DC, however it is lacking on human cells (Lowes et al. 2005).

References:
- Farkas, A. and Kemény, L. (2011). Interferon-α in the generation of monocyte-derived dendritic cells: recent advances and implications for dermatology. British journal of dermatology 165(2), 247-254.
- Guilliams, M., Ginhoux, F., Jakubzick, C., Naik, S.H., Onai, N., Schraml, B.U., Segura, E., Tussiwand, R. and Yona, S. (2014). Dendritic cells, monocytes and macrophages: a unified nomenclature based on ontogeny. Nature review immunology 14(8), 571-578.
- Hänsel, A., Günther, C., Ingwersen, J., Starke, J., Schmitz, M., Bechmann, M., Meurer, M., Rieber, E.P. and Schäkel, K. (2011). Human slan (6-sulfoLacNAc) dendritic cells are inflammatory dermal dendritic cells in psoriasis and drive strong TH17/TH1 T-cell responses. Journal of allergy and clinical immunology 127(3), 787-794.
- Lee, E., Trepicchio, W.L., Oestreicher, J.L., Pittman, D., Wang, F., Chamian, F., Dhodapkar, M. and Krueger, J.G. (2004). Increased expression of interleukin 23 p19 and p40 in lesional skin of patients with psoriasis vulgaris. Journal of experimental medicine 199(1), 125-130.
- Lowes, M.A., Chamian, F., Abello, M.V., Fuentes-Duculan, J., Lin, S.L., Nussbaum, R., Novitskaya, I., Carbonaro, H., Cardinale, I., Kikuchi, T., Gilleaudeau, P., Sullivan-Whalen, M., Wittkowski, K.M., Papp, K., Garovoy, M., Dummer, W., Steinman, R.M. and Krueger, J.G. (2005). Increase in TNF-alpha and inducible nitric oxide synthase-expressing dendritic cells in psoriasis and reduction with efalizumab (anti-CD11a). Proceedings of the national academy of sciences of the United States of America 102(52), 19057-19062.
- Schwarz, H., Posselt, G., Wurm, P., Ulbing, M., Duschl, A. and Horejs-Hoeck, J. (2013). TLR8 and NOD signaling synergistically induce the production of IL-1β and IL-23 in monocyte-derived DCs and enhance the expression of the feedback inhibitor SOCS2. Immunobiology 218(4), 533-42.
- Wilsmann-Theis, D., Koch, S., Mindnich, C., Bonness, S., Schnautz, D., von Bubnoff, D. and Bieber, D. (2013). Generation and functional analysis of human TNF-α/iNOS-producing dendritic cells (Tip-DC). Allergy 68(7), 890-898.